Organism: Homo sapiens

Regulation collected from pathway and interaction resources:
- AR (Androgen receptor) regulates transcription of [this gene product] [HTRIdb; PMID 20610535]
- E2F1 (Transcription factor E2F1) induces transcription of [this gene product] [DoRothEA-A, HTRI, HTRIdb, PAZAR, DoRothEA confidence A; PMID 12629508]

Intercellular roles and location: intracellular

Target: DGKI
Identifier: O75912
Protein name: Diacylglycerol kinase iota